Regulon: YdfF regulon
Organism: Bacillus clausii KSM-K16
Source: RegPrecise 3
Regulator type: Transcription factor
Regulation mode: repressor
Size: 3 genes in 3 operons
Method: comparative genomics reconstruction; positions are relative to the first gene's start codon
Regulator family: ArsR
Regulator locus tag: ABC1174
Regulog: YdfF - Bacillales

Regulated operons:
- ydfE. Site: TTCGATTATAATGGAA at -68 (score 5.8). Genes: ydfE (ABC1173): Putative flavoprotein.
- ABC3713. Site: TTCGATGTTGATGGAA at -50 (score 4.9). Genes: ABC3713: Probable carboxyvinyl-carboxyphosphonate phosphorylmutase (EC 2.7.8.23).
- ydfF. Site: TTCCATTATAATCGAA at -43 (score 5.8). Genes: ydfF (ABC1174): Transcriptional regulator, ArsR family.
